Organism: Homo sapiens
Category: Metabolite Pathway / Metabolic

Summary
This pathway depicts the metabolism of propionic acid. Propionic acid in mammals typically arises from the production of the acid by gut or skin microflora. Propionic acid producing bacteria (Propionibacterium sp.) are particularly common in sweat glands of mammals. After entering a cell, the propionic acid (propanoate) then enters the mitochondria where it is converted into propanol adenylate (or propionyl adenylate or propionyl-AMP) via propionyl-CoA synthetase and acetyl-CoA synthetase. The propionyl adenylate then is converted into propionyl coenzyme A (propionyl-CoA) via the same pair of enzymes. Propionyl-CoA is a relatively common compound that can also arise from the metabolic breakdown of fatty acids containing odd numbers of carbon atoms. Propionyl-CoA is also known to arise from the breakdown of some amino acids. Since propanoate has three carbons, propionyl-CoA cannot directly enter the beta-oxidation cycle (which requires two carbons from acetyl-CoA). Therefore, in most vertebrates, propionyl-CoA is carboxylated into D-methylmalonyl-CoA via propionyl-CoA carboxylase. The resulting compound is isomerized into L-methylmalonyl-CoA via methylmalonyl-CoA epimerase. A vitamin B12-dependent enzyme, called methylmalonyl CoA mutase catalyzes the rearrangement of L-methylmalonyl-CoA to succinyl-CoA, which is an intermediate of the citric acid cycle. Also depicted in this pathway is another propionic acid homolog called hydroxypropanoic acid (hydroxypropionate). This compound is also produced by bacteria and imported into cells. Hydroxypropionate can be converted into 3-hydroxypropionyl-CoA. This compound can be either enzymatically converted to acryloyl-CoA and then to propionyl-CoA or it can spontaneously convert to malonyl-CoA. Malonyl-CoA can convert into acetyl-CoA (via acetyl-CoA carboxylase in the cytoplasm or malonyl carboxylase in the mitochondria) whereupon it may enter a variety of pathways. In a rare genetic metabolic disorder called propionic acidemia, propionate acts as a metabolic toxin in liver cells by accumulating in the liver mitochondria as propionyl-CoA and its derivative methylcitrate. Both propionyl-CoA and methylcitrate are known TCA inhibitors. Glial cells are particularly susceptible to propionyl-CoA accumulation. In fact, when propionate is infused into rat brains and take up by the glial cells, it leads to behavioural changes that resemble autism (PMID: 16950524).

Reactions
1. L-Valine => (S)-Methylmalonic acid semialdehyde; in Mitochondrial Matrix
2. NAD + (S)-Methylmalonic acid semialdehyde + Coenzyme A + Water => Propionyl-CoA + NADH + Hydrogen carbonate; enzyme: Methylmalonate-semialdehyde dehydrogenase [acylating], mitochondrial (ALDH6A1); in Cytosol
3. Adenosine triphosphate + Propionyl-CoA + Hydrogen carbonate => S-Methylmalonyl-CoA + Adenosine diphosphate + Hydrogen; enzyme: Propionyl-CoA carboxylase (PCCA, PCCB); EC 6.4.1.3; in Cytosol
4. S-Methylmalonyl-CoA => R-Methylmalonyl-CoA; enzyme: Methylmalonyl-CoA epimerase, mitochondrial (MCEE); EC 5.1.99.1; in Mitochondrial Matrix
5. R-Methylmalonyl-CoA <=> Succinyl-CoA; in Mitochondrion
6. Adenosine monophosphate + Propionyl-CoA + Pyrophosphate <=> Propinol adenylate + Adenosine triphosphate + Pantetheine; enzyme: Acetyl-coenzyme A synthetase 2-like, mitochondrial (ACSS1); EC 6.2.1.1; in Cytosol
7. Propinol adenylate <=> Adenosine monophosphate + Propionic acid; enzyme: Acyl-CoA synthetase short-chain family member 3, mitochondrial (ACSS3); EC 6.2.1.1; in Cytosol
8. Propinol adenylate + Adenosine triphosphate + Pantetheine <=> Adenosine monophosphate + Propionyl-CoA + Pyrophosphate; enzyme: Acyl-CoA synthetase short-chain family member 3, mitochondrial (ACSS3); EC 6.2.1.1; in Cytosol
9. Propinol adenylate <=> Adenosine monophosphate + Propionic acid; enzyme: Acetyl-coenzyme A synthetase 2-like, mitochondrial (ACSS1); EC 6.2.1.1; in Cytosol
10. Water + (S)-Methylmalonic acid semialdehyde + NAD => Methylmalonic acid + NADH; in Mitochondrial Matrix
11. Oxoglutaric acid + β-Alanine => L-Glutamic acid + Malonic semialdehyde; enzyme: 4-aminobutyrate aminotransferase, mitochondrial (ABAT); in Cytosol
12. NAD + Coenzyme A + Malonic semialdehyde => Carbon dioxide + Acetyl-CoA + NADH; enzyme: Methylmalonate-semialdehyde dehydrogenase [acylating], mitochondrial (ALDH6A1); in Mitochondrion
13. Adenosine triphosphate + Acetyl-CoA + Hydrogen carbonate => Adenosine diphosphate + Malonyl-CoA + Phosphoric acid; enzyme: Acetyl-CoA carboxylase 1 (ACACA); in Cytosol
14. Malonyl-CoA => Carbon dioxide + Acetyl-CoA; enzyme: Malonyl-CoA decarboxylase, mitochondrial (MLYCD); EC 4.1.1.9; in Cytosol
15. 2 Acetyl-CoA <=> Acetoacetyl-CoA + Coenzyme A; enzyme: Acetyl-CoA acetyltransferase, mitochondrial (ACAT1); EC 2.3.1.9; in Mitochondrion
16. Malonyl-CoA <=> Malonyl-CoA semialdehyde; in Cytosol
17. Malonyl-CoA semialdehyde <=> 3-Hydroxypropionyl-CoA; in Mitochondrial Matrix
18. 3-Hydroxypropionyl-CoA <=> Acrylyl-CoA + Water; enzyme: Enoyl-CoA hydratase, mitochondrial (ECHS1); EC 4.2.1.17; in Cytosol
19. Acrylyl-CoA + electron-transfer flavoprotein <=> Propionyl-CoA + Reduced electron-transfer flavoprotein; enzyme: Medium-chain specific acyl-CoA dehydrogenase, mitochondrial (ACADM); EC 1.3.8.7; in Cytosol
20. 3-Hydroxypropionyl-CoA + Water <=> Coenzyme A + Hydroxypropionic acid; enzyme: 3-hydroxyisobutyryl-CoA hydrolase, mitochondrial (HIBCH); EC 3.1.2.4; in Cytosol
21. 2-Hydroxybutyric acid + NAD <=> 2-Ketobutyric acid + NADH + Hydrogen Ion; enzyme: L-lactate dehydrogenase A-like 6B (LDHAL6B); EC 1.1.1.27; in Mitochondrial Matrix
22. Coenzyme A + 2-Ketobutyric acid + NAD => Propionyl-CoA + NADH; enzyme: branched-chain alpha-keto dehydrogenase complex (DBT, DLD, BCKDHA, BCKDHB); EC 2.3.1.168; in Mitochondrial Matrix

Linked pathways
Intestinal Microflora via Hydroxypropionic acid, Propionic acid; Tricarboxylate Transport System via Citric acid, Acetyl-CoA; Valine, Leucine, and Isoleucine Degradation (SMP0000032) via Propionyl-CoA; Citric Acid Cycle (SMP0000057) via Succinyl-CoA; Pyruvate Metabolism (SMP0000060) via Acetyl-CoA; Cysteine and Methionine Metabolism via 2-Ketobutyric acid; Glycine, Serine, and Threonine Metabolism via 2-Ketobutyric acid; Pantothenate and CoA Biosynthesis (SMP0000027) via β-Alanine

Proteins
Enoyl-CoA hydratase, mitochondrial (ECHS1, P30084); Acyl-CoA synthetase short-chain family member 3, mitochondrial (ACSS3, Q9H6R3); 2-oxoisovalerate dehydrogenase subunit alpha, mitochondrial (BCKDHA, P12694); 2-oxoisovalerate dehydrogenase subunit beta, mitochondrial (BCKDHB, P21953); Medium-chain specific acyl-CoA dehydrogenase, mitochondrial (ACADM, P11310); Acetyl-CoA acetyltransferase, mitochondrial (ACAT1, P24752); 4-aminobutyrate aminotransferase, mitochondrial (ABAT, P80404); Malonyl-CoA decarboxylase, mitochondrial (MLYCD, O95822); Methylmalonyl-CoA epimerase, mitochondrial (MCEE, Q96PE7); Propionyl-CoA carboxylase alpha chain, mitochondrial (PCCA, P05165); Propionyl-CoA carboxylase beta chain, mitochondrial (PCCB, P05166); 3-hydroxyisobutyryl-CoA hydrolase, mitochondrial (HIBCH, Q6NVY1); L-lactate dehydrogenase A-like 6B (LDHAL6B, Q9BYZ2); Lipoamide acyltransferase component of branched-chain alpha-keto acid dehydrogenase complex, mitochondrial (DBT, P11182); Acetyl-CoA carboxylase 1 (ACACA, Q13085); Acetyl-coenzyme A synthetase 2-like, mitochondrial (ACSS1, Q9NUB1); Methylmalonate-semialdehyde dehydrogenase [acylating], mitochondrial (ALDH6A1, Q02252); Dihydrolipoyl dehydrogenase, mitochondrial (DLD, P09622)

Metabolites
(S)-Methylmalonic acid semialdehyde; 2-Hydroxybutyric acid; 2-Ketobutyric acid; 3-Hydroxypropionyl-CoA; Acetoacetyl-CoA; Acetyl-CoA; Acrylyl-CoA; Adenosine diphosphate; Adenosine monophosphate; Adenosine triphosphate; Carbon dioxide; Citric acid; Coenzyme A; Hydrogen; Hydrogen Ion; Hydrogen carbonate; Hydroxypropionic acid; L-Glutamic acid; L-Valine; Malonic semialdehyde; Malonyl-CoA; Malonyl-CoA semialdehyde; Methylmalonic acid; NAD; NADH; Oxoglutaric acid; Pantetheine; Phosphoric acid; Propinol adenylate; Propionic acid; Propionyl-CoA; Pyrophosphate; R-Methylmalonyl-CoA; Reduced electron-transfer flavoprotein; S-Methylmalonyl-CoA; Succinyl-CoA; Water; electron-transfer flavoprotein; β-Alanine

References
PMID 16752391, PMID 11481338, PMID 15815621, PMID 1980486, PMID 1670635, PMID 2567699, PMID 10417274, PMID 10455107, PMID 9869665, PMID 7732023, PMID 12810950

Pathway: Propanoate Metabolism (SMP0000016, PW000149)